Complex: GNRHR-KISS1R complex
Species: Homo sapiens
Database: CORUM
Description: The expression of kisspeptin and GPR54 mRNAs in identified hypothalamic GnRH neurons, and the constitutive and agonist-induced hetero-oligomerization of GnRH-R and GPR54, indicates that both receptors are involved in the regulation of hypothalamic GnRH neurons. Moreover, stimulation of GnRH secretion by kisspeptin, and inhibition of kisspeptin secretion by GnRH, indicate that GnRH-receptor-GnRH and GPR54-kisspeptin autoregulatory systems are integrated by negative feedback action to control GnRH and kisspeptin secretion from cultured hypothalamic GnRH neurons (PMID: 17698953).
Functions: G protein-coupled receptor signaling pathway; neuropeptide signaling pathway; gonadotropin secretion
Cell line: HEK293 cells
Purification: bioluminescence resonance energy transfer
Reference: PMID 25619861

Subunits (2):
- GNRHR (gonadotropin releasing hormone receptor): Gonadotropin-releasing hormone receptor
- KISS1R (KISS1 receptor): KiSS-1 receptor
